Pyridoxine 5'-phosphate biosynthesis: steps and enzymes across species

Class: Cofactor biosynthesis. Curated in 437 organisms.

Sub-pathway: pyridoxine 5'-phosphate from D-erythrose 4-phosphate
Step 1 of 5:
- D-erythrose-4-phosphate dehydrogenase (EC 1.2.1.72), 92 proteins: D-erythrose 4-phosphate + NAD(+) + H2O = 4-phospho-D-erythronate + NADH + 2 H(+)
Step 2 of 5:
- Erythronate-4-phosphate dehydrogenase (EC 1.1.1.290), 154 proteins: 4-phospho-D-erythronate + NAD(+) = (R)-3-hydroxy-2-oxo-4-phosphooxybutanoate + NADH + H(+)
Step 3 of 5:
- Phosphoserine aminotransferase (EC 2.6.1.52), 225 proteins: O-phospho-L-serine + 2-oxoglutarate = 3-phosphooxypyruvate + L-glutamate; 4-(phosphooxy)-L-threonine + 2-oxoglutarate = (R)-3-hydroxy-2-oxo-4-phosphooxybutanoate + L-glutamate
- Putative phosphoserine aminotransferase (EC 2.6.1.52), 9 proteins: O-phospho-L-serine + 2-oxoglutarate = 3-phosphooxypyruvate + L-glutamate; 4-(phosphooxy)-L-threonine + 2-oxoglutarate = (R)-3-hydroxy-2-oxo-4-phosphooxybutanoate + L-glutamate
- Probable phosphoserine aminotransferase (EC 2.6.1.52), 2 proteins: O-phospho-L-serine + 2-oxoglutarate = 3-phosphooxypyruvate + L-glutamate; 4-(phosphooxy)-L-threonine + 2-oxoglutarate = (R)-3-hydroxy-2-oxo-4-phosphooxybutanoate + L-glutamate
- Phosphoserine aminotransferase 1, chloroplastic (EC 2.6.1.52), 1 protein: O-phospho-L-serine + 2-oxoglutarate = 3-phosphooxypyruvate + L-glutamate; 4-(phosphooxy)-L-threonine + 2-oxoglutarate = (R)-3-hydroxy-2-oxo-4-phosphooxybutanoate + L-glutamate
- Phosphoserine aminotransferase, chloroplastic (EC 2.6.1.52), 1 protein: O-phospho-L-serine + 2-oxoglutarate = 3-phosphooxypyruvate + L-glutamate; 4-(phosphooxy)-L-threonine + 2-oxoglutarate = (R)-3-hydroxy-2-oxo-4-phosphooxybutanoate + L-glutamate
Step 4 of 5:
- 4-hydroxythreonine-4-phosphate dehydrogenase (EC 1.1.1.262), 134 proteins: 4-(phosphooxy)-L-threonine + NAD(+) = 3-amino-2-oxopropyl phosphate + CO2 + NADH
- Putative 4-hydroxythreonine-4-phosphate dehydrogenase (EC 1.1.1.262), 2 proteins: 4-(phosphooxy)-L-threonine + NAD(+) = 3-amino-2-oxopropyl phosphate + CO2 + NADH
- Putative 4-hydroxythreonine-4-phosphate dehydrogenase 2 (EC 1.1.1.262), 2 proteins: 4-(phosphooxy)-L-threonine + NAD(+) = 3-amino-2-oxopropyl phosphate + CO2 + NADH
Step 5 of 5:
- Pyridoxine 5'-phosphate synthase (EC 2.6.99.2), 259 proteins: 3-amino-2-oxopropyl phosphate + 1-deoxy-D-xylulose 5-phosphate = pyridoxine 5'-phosphate + phosphate + 2 H2O + H(+)
